# 2-hydroxyethylenedicarboxylate carboxy-lyase (pyruvate-forming)
KEGG reaction R00219

Equation
Pyruvate + CO2 <=> 2-Hydroxyethylenedicarboxylate

Compounds
* CO2 (C00011, CO2)
* Pyruvate (C00022, C3H4O3)
* 2-Hydroxyethylenedicarboxylate (C03981, C4H4O5)

Substrate-product pairs
* Pyruvate / 2-Hydroxyethylenedicarboxylate (RC03119)

Pathways
* Pyruvate metabolism (map00620)

Enzymes
* (EC 4.1.1.-)
